Candidate Homo sapiens genes, from OCR of the figure and alias matching: LYN, LAT, SYK

Caption: Effects of EDG and DC on FcεRI-mediated signaling pathway in KU812F cells.
Paper: Inhibitory Effects of Eriodictyol-7-O-β-d-glucuronide and 5,7-Dihydroxy-4-chromene Isolated from Chrysanthemum zawadskii var. latilobum in FcεRI-Mediated Human Basophilic KU812F Cell Activation. Mina Lee, et al. Molecules. 2020 Feb;25(4):994. PMC7070965, Figure 7
Pathway figure: EDG and DC on FcERI-mediated signaling pathway in KU812F cells
